MNXR106936: D-amino-acid:(acceptor) oxidoreductase (deaminating)

Reaction: Reduced acceptor (MNXM1102419) + NH4(+) (MNXM729302) + a 2-oxo acid = alpha-Amino acid (MNXM735846) + Acceptor (MNXM8975) + H2O (WATER)
Not balanced or not checked.
Compounds:
- Reduced acceptor (MNXM1102419; keggC:C00030)
- NH4(+) (MNXM729302; chebi:28938), H4N, charge 1, SMILES [H][N+]([H])([H])[H]
- a 2-oxo acid (named as in the source reaction)
- alpha-Amino acid (MNXM735846; keggC:C05167), C2H4NO2*, charge 0, SMILES [*]C(N)C(=O)O
- Acceptor (MNXM8975; keggC:C00028)
- H2O (WATER; mnx:WATER), H2O, charge 0, SMILES [H]O[H]
EC numbers: 1.4.99.6 (D-arginine dehydrogenase)

The same reaction in each source database:
- KEGG R01342 (D-amino-acid:(acceptor) oxidoreductase (deaminating)): alpha-Amino acid + H2O + Acceptor <=> 2-Oxo acid + Ammonia + Reduced acceptor
